Caption: Roles of sclerostin in cardiometabolic regulation and disease. Figure incorporates findings from animal models and humans. Sclerostin is predominantly secreted from osteocytes [], although a smaller amount can also be produced in other tissues, such as vasculature during CVD as a possible compensatory mechanism to counter vascular calcification []. In physiological states, sclerostin downregulates energy metabolism via enhancing adiposity and reducing insulin sensitivity [,]. It also enhances gluconeogenesis in liver []. However, it could also benefit energy expenditure via promoting beige adipogenesis []. Sclerostin levels have been reported to elevate in cardiometabolic syndromes [,]. Increased sclerostin promotes adipocyte hypertrophy in WAT and fatty liver, leading to an enhancement in inflammatory factor expression and oxidative stress [,]. During CVD, sclerostin in vasculature has been suggested to benefit cardiovascular health by reducing aortic aneurysm, decreasing atherosclerotic plaque formation, and preventing vascular calcification [,,]. It also plays an anti-inflammation role by attenuating the inflammatory factor expression and aortic macrophage infiltration []. Moreover, sclerostin probably has a direct suppressive effect on monocytes/macrophages by reducing cell adhesion [,], inhibiting cell migration [], decreasing cholesterol uptake [], and mitigating inflammatory factor production [,], via the inhibition of Wnt/β-catenin pathway in these cells. Short-head arrows: secretion; differentiation. Long-head arrows: suggested sclerostin effects. Long-head arrows with dash line: hypothesized sclerostin effects. Green texts: direct beneficial effects on cardiometabolic tissues in T2D or CVD conditions. Blue texts: anti-inflammatory effects in T2D or CVD conditions. Orange texts: direct detrimental effects on cardiometabolic tissues in T2D or CVD conditions. Red texts: pro-inflammatory effects in T2D or CVD conditions. T2D – type 2 diabetes; CVD – cardiovascular disease; WAT – white adipose tissue.
Paper: Roles of bone-derived hormones in type 2 diabetes and cardiovascular pathophysiology. Xuzhu Lin, et al. Mol Metab. 2020 Oct;40:101040. PMC7348059, F3
Pathway figure: Roles of sclerostin in cardiometabolic regulation and disease
